Organism: Homo sapiens

Regulation collected from pathway and interaction resources:
1. Signalling regulators without a cited paper, each acts on [this complex]: IL15 [CellPhoneDB]

Intercellular roles and location: receptor, transmembrane

Target: IL15+IL15RA+IL2RB+IL2RG
Identifier: complex of P14784_P31785_P40933_Q13261